Compound: Cefotaxime sodium
KEGG compound C08113

## Properties
  Formula: C16H16N5O7S2. Na
  Exact mass: 477.0389
  Mol weight: 477.45

## Comment
  Same as: D00919

## Cross-references
  CAS: 64485-93-4
  PubChem: 10313
  NIKKAJI: J19.801C
